Reaction catalysed:
- 3-hydroxyaminophenol = aminohydroquinone
Rhea reactions: 3-hydroxyaminophenol = aminohydroquinone (RHEA:20577)

Swiss-Prot proteins (1 in 1 organisms):
- Cupriavidus pinatubonensis (strain JMP 134 / LMG 1197) (Cupriavidus necator (strain JMP 134)): Reut_A2057 (Q46ZL2)

This is EC 5.4.4.3, 3-(hydroxyamino)phenol mutase.
Other names: 3HAP mutase; 3-hydroxylaminophenol mutase
Class: Isomerases (EC 5.-.-.-) > Intramolecular transferases (EC 5.4.-.-) > Transferring hydroxy groups (EC 5.4.4.-)
